Organism: Homo sapiens
Location: Membrane; Multi-pass membrane protein
General function: Involved in ion channel activity
Specific function: Hyperpolarization-activated ion channel exhibiting weak selectivity for potassium over sodium ions. Contributes to the native pacemaker currents in heart (If) and in neurons (Ih). Activated by cAMP, and at 10-100 times higher concentrations, also by cGMP. May mediate responses to sour stimuli
Domains: cNMP_binding (PF00027), Ion_trans (PF00520), Ion_trans_N (PF08412)

Associated metabolites:
Cyclic AMP; Sodium

Gene Ontology:
Component: membrane; cell part
Function: ion channel activity; transporter activity; transmembrane transporter activity; substrate-specific transmembrane transporter activity; ion transmembrane transporter activity; cation channel activity; potassium channel activity; voltage-gated potassium channel activity
Process: transmembrane transport; monovalent inorganic cation transport; potassium ion transport; cation transport; ion transport; transport; establishment of localization

References:
PMID 15372022, PMID 9630217

Protein: Potassium/sodium hyperpolarization-activated cyclic nucleotide-gated channel 1 (gene HCN1, UniProt O60741, HMDBP01126, locus 5p12); also called BCNG-1, Brain cyclic nucleotide-gated channel 1